Reaction: allolactose (MNXM1108189) [side 1] + H(+) (MNXM1) [side 1] + ADP (MNXM40333) [side 1] + phosphate (MNXM9) [side 1] = allolactose (MNXM1108189) [side 2] + ATP (MNXM3) [side 1] + H2O (WATER) [side 1]
Mass and charge balanced. Transport between compartments.

The same reaction in each source database:
- ModelSEED: H2O [inside] + ATP [inside] + allolactose [outside] = ADP [inside] + Phosphate [inside] + H+ [inside] + allolactose [inside]

Names: ATP phosphohydrolase (disaccharide-importing); 3.6.3.18-RXN.ce.metaexp.ALLOLACTOSE_ALLOLACTOSE; oligosaccharide-transporting ATPase
EC numbers: 3.6.3.18 (Transferred entry: 7.5.2.2)
Source identifiers: ModelSEED rxn18482
MetaNetX MNXR174802
